PRKD2
Type: protein
Organism: Homo sapiens
Identifier: Q9BZL6
Protein name: Serine/threonine-protein kinase D2

Targets:
1. PRKD2 up-regulates the activity of HDAC5 by phosphorylation at Ser259, Ser498. PMID 18692497
2. PRKD2 up-regulates the activity of HDAC7 by phosphorylation at Ser358, Ser155. PMID 18692497
3. PRKD2 up-regulates the activity of MFF by phosphorylation at Ser155, Ser172, Ser275. PMID 34010649
4. PRKD2 up-regulates PI4KB by phosphorylation at Ser294. PMID 16912074
5. PRKD2 up-regulates the activity of PKD2 by phosphorylation at Ser801. PMID 20881056
6. PRKD2 up-regulates PRKD2 by phosphorylation at Ser876. PMID 11062248
7. PRKD2 down-regulates the activity of BCL6 by phosphorylation. PMID 31980486
8. PRKD2 down-regulates the activity of SET by phosphorylation at Ser171. PMID 23251465
9. PRKD2 down-regulates SSH1 by phosphorylation at Ser937. PMID 21525957
10. PRKD2 down-regulates the activity of SSH1 by phosphorylation at Ser978. PMID 21832093